Kinetic measurements of one enzymatic reaction
Mycobacterium hassiacum: Acyltransferases (EC 2.3.1), octT (K5BJH8). Source: Octanoylation of early intermediates of mycobacterial methylglucose lipopolysaccharides (PMID 26324178).
  - forward direction; rate law Michaelis-Menten; recombinant; pH 8, 37 °C; concentration(unknown compound) 0.04 mg/ml, Vmax 3.167e-07 ± 1.667e-08 mol s^-1 g^-1, kcat/Km(Hexanoyl-CoA) 21.67 ± 3.333 M^-1 s^-1, Km(Hexanoyl-CoA) 1e-05 ± 2e-06 M, concentration(Glucosylglycerate) 0.02 M, kcat 0.0001667 ± 1e-05 s^-1

Reaction: Hexanoyl-CoA + Glucosylglycerate <-> Coenzyme A + Hexanoyl-diglucosylglycerate (SABIO-RK)
MetaNetX Reaction: MNXR172620